Reaction: AH2 + (24R,25R)-3alpha,7alpha,12alpha,24-tetrahydroxy-5beta-cholestan-26-oyl-CoA = (25R)-3alpha,7alpha,12alpha-trihydroxy-5beta-cholestan-26-oyl-CoA + A + H2O
Not balanced or not checked.

The same reaction in each source database:
- ModelSEED: H2O + (25R)-3alpha,7alpha,12alpha-Trihydroxy-5beta-cholestan-26-oyl-CoA + A = (24R,25R)-3alpha,7alpha,12alpha,24-Tetrahydroxy-5beta-cholestan-26- oyl-CoA + AH2

Names: (25R)-3alpha,7alpha,12alpha-trihydroxy-5beta-cholestan-26-oyl-CoA:acceptor 24-oxidoreductase (24R-hydroxylating); (25R)-3alpha,7alpha,12alpha-trihydroxy-5beta-cholestan-26-oyl-; CoA:acceptor 24-oxidoreductase (24R-hydroxylating); R07374; 3alpha,7alpha,12alpha-trihydroxy-5beta-cholestanoyl-CoA 24-hydroxylase
EC numbers: 1.17.99.3 (3alpha,7alpha,12alpha-trihydroxy-5beta-cholestanoyl-CoA 24-hydroxylase)
Source identifiers: ModelSEED rxn07253
MetaNetX MNXR189393
